MNXR107001: cholesterol,NADPH:oxygen oxidoreductase (5alpha,6alpha-epoxidizing)

Reaction: H(+) + cholesterol + O2 + NADPH = 5,6alpha-epoxy-5alpha-cholestan-3beta-ol + NADP(+) + H2O
Mass and charge balanced.
Compounds:
- H(+) (MNXM1; mnx:PROTON), H, charge 1, SMILES [H+]
- cholesterol (MNXM726122; chebi:16113), C27H46O, charge 0, SMILES CC(C)CCC[C@@H](C)[C@H]1CC[C@H]2[C@@H]3CC=C4C[C@@H](O)CC[C@]4(C)[C@H]3CC[C@]12C
- O2 (MNXM735438; chebi:15379), O2, charge 0, SMILES O=O
- NADPH (MNXM738702; chebi:57783), C21H26N7O17P3, charge -4, SMILES NC(=O)C1=CN([C@@H]2O[C@H](COP(=O)([O-])OP(=O)([O-])OC[C@H]3O[C@@H](N4C=NC5=C4N=CN=C5N)[C@H](OP(=O)([O-])[O-])[C@@H]3O)[C@@H](O)[C@H]2O)C=CC1
- 5,6alpha-epoxy-5alpha-cholestan-3beta-ol (MNXM3503; chebi:49305), C27H46O2, charge 0, SMILES CC(C)CCC[C@@H](C)[C@H]1CC[C@H]2[C@@H]3C[C@@H]4O[C@@]45C[C@@H](O)CC[C@]5(C)[C@H]3CC[C@]12C
- NADP(+) (MNXM5; chebi:58349), C21H25N7O17P3, charge -3, SMILES NC(=O)C1=CC=C[N+]([C@@H]2O[C@H](COP(=O)([O-])OP(=O)([O-])OC[C@H]3O[C@@H](N4C=NC5=C4N=CN=C5N)[C@H](OP(=O)([O-])[O-])[C@@H]3O)[C@@H](O)[C@H]2O)=C1
- H2O (WATER; mnx:WATER), H2O, charge 0, SMILES [H]O[H]
EC numbers: 1.14.13.-

The same reaction in each source database:
- KEGG R01452 (cholesterol,NADPH:oxygen oxidoreductase (5alpha,6alpha-epoxidizing)): Cholesterol + Oxygen + NADPH + H+ <=> Cholesterol-5alpha,6alpha-epoxide + NADP+ + H2O
- ModelSEED rxn11556 (cholesterol,NADPH:oxygen oxidoreductase (5alpha,6alpha-epoxidizing); R01452): NADPH + O2 + H+ + Cholesterol = H2O + NADP + Cholesterol-5alpha,6alpha-epoxide
